EC 1.3.1.14: dihydroorotate dehydrogenase (NAD+) (BRENDA)
Reaction: (S)-dihydroorotate + NAD+ = Orotate + NADH + H+
Class: Oxidoreductases > Acting on the CH-CH group of donors > With NAD+ or NADP+ as acceptor
Synonyms: b-type dihydroorotate dehydrogenase, DHO dehydrogenase, DHODase, DHOdehase A, dihydro-orotic dehydrogenase, dihydroorotate dehydrogenase, dihydrorotate dehydrogenase B, L-5,6-dihydro-orotate:NAD oxidoreductase, More, orotate reductase, reductase, orotate
KEGG pathways: Pyrimidine metabolism
MetaCyc pathways: UMP biosynthesis III
BRENDA pathways: pyrimidine metabolism

Protein in Faecalicatena orotica: studied in [Friedmann 1958, Friedmann 1984, Friedmann 1960, Nelson 1968]; obligate anaerobic soil bacterium [Lieberman 1953]; strain ATCC 13619 [Blattmann 1972]; identical with Clostridium oroticum [Buntain 1988, Argyrou 2000, Rowland 2000]
Reaction and mechanism in Faecalicatena orotica: (S)-dihydroorotate + NAD+ = orotate + NADH + H+ (trans-dehydrogenation mechanism) [Blattmann 1972]; (S)-dihydroorotate + NAD+ = orotate + NADH + H+ (ping-pong steady-state kinetic mechanism) [Argyrou 2000]
Natural substrates and products in Faecalicatena orotica: dihydroorotate + NAD+ <=> orotate + NADH + H+ (enzyme presumably functions mainly in the metabolic synthesis of pyrimidines) [Friedmann 1958]; dihydroorotate + NAD+ <=> orotate + NADH + H+ (product: breakdown of orotate) [Lieberman 1953]; dihydroorotate + NAD+ -> orotate + NADH + H+ (biosynthesis of pyrimidines) [Buntain 1988]; dihydroorotate + NAD+ <=> orotate + NADH + H+ (fourth step and sole redox reaction in the pyrimidine de novo biosynthetic pathway) [Argyrou 2000, Rowland 2000]
Substrates and products in Faecalicatena orotica: (S)-dihydroorotate + NAD+ <=> orotate + NADH + H+ (equilibrium favours direction of orotate reduction) [Friedmann 1958, Blattmann 1972, Argyrou 2000]; (S)-dihydroorotate + NAD+ <=> orotate + NADH + H+ (substrate is oxidized by NAD+ and oxygen) [Friedmann 1958]; 5-fluorodihydroorotate + NAD+ <=> 5-fluoroorotate + NADH + H+ (more active substrate for reverse reaction than orotate) [Friedmann 1958, Friedmann 1984, Friedmann 1960]; 3-acetylpyridine-NAD+ is a more effective oxidant for dihydroorotate than NAD+, methylene blue can serve as oxidant, but not cytochrome c [Friedmann 1958]; (S)-dihydroorotate + NAD+ <=> orotate + NADH + H+ (equilibrium favours direction of orotate reduction; product: orotate is identical with 4-carboxyuracil) [Lieberman 1953]; not: uracil, cytosine, 5-methylcytosine, thymine as substrates [Lieberman 1953, Friedmann 1984]; (S)-dihydroorotate + NAD+ <=> orotate + NADH + H+ (anti-elimination of hydrogen from (S)-dihydroorotate) [Blattmann 1972]; (S)-dihydroorotate + NAD+ <=> orotate + NADH + H+ [Friedmann 1984]; (S)-dihydroorotate + NAD+ -> orotate + NADH + H+ [Buntain 1988]; (S)-dihydroorotate + NAD+ -> orotate + NADH + H+ (substrate is oxidized by NAD+ and oxygen; product: lipoic acid is no substitute for orotate) [Friedmann 1960]; (S)-dihydroorotate + NAD+ -> orotate + NADH + H+ (equilibrium favours direction of orotate reduction) [Argyrou 2000]; (S)-dihydroorotate + NAD+ -> orotate + NADH + H+ (NAD+ as ultimate electron acceptor) [Argyrou 2000]; (S)-dihydroorotate + NAD+ <=> orotate + NADH + H+ (NAD+ as ultimate electron acceptor) [Argyrou 2000, Rowland 2000]
Cofactors in Faecalicatena orotica: FAD (flavoprotein with two different flavins, probably FAD and FMN) [Friedmann 1958]; flavin (flavoprotein with two different flavins, probably FAD and FMN) [Friedmann 1958, Blattmann 1972, Friedmann 1984, Buntain 1988, Friedmann 1960, Nelson 1968]; flavin (interaction of flavin and dihydroorotate is completely dependent on cysteine) [Friedmann 1958]; FMN (flavoprotein with two different flavins, probably FAD and FMN) [Friedmann 1958]; flavin (flavin coenzyme) [Blattmann 1972]; FAD (flavoprotein, ratio FAD to FMN 1:1) [Friedmann 1984, Friedmann 1960, Argyrou 2000]; FMN (flavoprotein, ratio FAD to FMN 1:1) [Friedmann 1984, Friedmann 1960, Argyrou 2000]; contains 2 mol of iron per mol of enzyme [Friedmann 1984]; flavin (NAD+-linked flavoprotein) [Buntain 1988]; FAD (one molecule FAD and one molecule FMN per enzyme molecule) [Friedmann 1960]; flavin (1 mol of flavin per 31 g of protein) [Friedmann 1960]; FMN (one molecule FAD and one molecule FMN per enzyme molecule) [Friedmann 1960]; one atom of iron bound per flavin [Friedmann 1960]; flavin (metalloflavoprotein) [Nelson 1968]; 4 g iron atoms per 124 g enzyme [Nelson 1968]; 4Fe-4S-center (cofactor content: 4 non-heme iron and 4 labile sulfur atoms per heterotetramer) [Argyrou 2000]; FAD (two molecules FAD per heterotetramer) [Argyrou 2000]; FMN (two molecules of FMN per heterotetramer) [Argyrou 2000]; 4Fe-4S-center [Rowland 2000]; FAD [Rowland 2000]; FMN [Rowland 2000]
Activators (+) in Faecalicatena orotica: cysteine (essential for assay, interaction of enzyme with orotate or dihydroorotate is dependent on cysteine, whereas NADH oxidase activity is not) [Friedmann 1958, Friedmann 1960]; glutathione (stimulating effect, but less effective than cysteine) [Friedmann 1958]; thioglycolate (stimulating effect, but less effective than cysteine) [Friedmann 1958]; cysteine (reaction rate increases 2fold in the presence of 2-7 mM cysteine) [Lieberman 1953]; cysteine (required for activation) [Friedmann 1984]; cysteine (required for activation of purified enzyme, but not if crude extract is used for assay) [Friedmann 1960]; 2-mercaptoethanol (activates) [Argyrou 2000]; cysteine (L-cysteine activates strongly, D-cysteine is also an activator, 1.8 mM L-cysteine is required at pH 8 for half-maximal activity, 10 mM for near-maximal activity) [Argyrou 2000]; dithiothreitol (activates) [Argyrou 2000]; glutathione (activates) [Argyrou 2000]; Mercaptoacetic acid (activates) [Argyrou 2000]; thiol activation involves reduction of side chain of a cysteine residue corresponding to Cys-130, which functions as a general base [Argyrou 2000]; not activated by L-serine or L-alanine [Argyrou 2000]
Inhibitors (-) in Faecalicatena orotica: 1,10-phenanthroline (1 mM, 10% inhibition) [Friedmann 1958]; 2,4-Dihydroxy-6-methyl pyrimidine [Friedmann 1958]; Acriflavin (partial inhibition) [Friedmann 1958]; Barbituric acid [Friedmann 1958]; p-chloromercuribenzoate (completely inhibited by 0.1 mM) [Friedmann 1958]; cysteine (inhibitory above 7 mM) [Lieberman 1953]; 5-Methylorotate (2 mM, 50% inhibition of reduction of orotate) [Friedmann 1984, Friedmann 1960]; isopropyl hydantoin [Friedmann 1984, Buntain 1988]; Na3PO4 (0.2 M, at pH 6.5, 20% inhibition) [Friedmann 1984]; NaCl (0.2 M, 55% inhibition) [Friedmann 1984, Friedmann 1960]; (R,R)-5-benzyl-3-(1-carboxy-2-phenylethyl)hydantoin [Buntain 1988]; (S)-5-benzyl-3-carboxymethylhydantoin [Buntain 1988]; (S)-N-carboxymethyl-N'-(1-carboxy-2-phenylethyl)urea [Buntain 1988]; (S,S)-5-benzyl-3-(1-carboxy-2-phenylethyl)hydantoin [Buntain 1988]; (S,S)-N,N'-bis(1-carboxy-2-phenylethyl)urea [Buntain 1988]; (S,S)-N-(1-carboxyethyl)-N'-(1-carboxy-2-phenylethyl)urea (4 mM, 20% inhibition) [Buntain 1988]; 3-carboxymethylhydantoin [Buntain 1988]; 5-benzyl-3-(1-carboxy-2-phenylethyl)-1-methylhydantoin [Buntain 1988]; 5-Benzyl-3-(1-carboxy-2-phenylethyl)hydantoin (time-dependent irreversible inhibition at the active site, mechanism) [Buntain 1988]; hydantoin (derived from alpha-amino acids, weak competitive inhibitors, compounds with a benzyl goup are better inhibitors) [Buntain 1988]; N,N'-bis(carboxymethyl)urea [Buntain 1988]; not inhibited by 0.01 M arsenite [Friedmann 1960]; p-chloromercuribenzoate [Friedmann 1960]; phosphate (high concentrations) [Friedmann 1960]
Ki in Faecalicatena orotica: 3.3 mM for isopropyl hydantoin [Friedmann 1984]; 0.4 mM for (S,S)-N,N'-bis(1-carboxy-2-phenylethyl)urea [Buntain 1988]; 0.6 mM for 5-benzyl-3-(1-carboxy-2-phenylethyl)-1-methylhydantoin [Buntain 1988]; 0.7 mM for (S)-N-carboxymethyl-N'-(1-carboxy-2-phenylethyl)urea [Buntain 1988]; 0.7 mM for (S,S)-5-benzyl-3-(1-carboxy-2-phenylethyl)hydantoin [Buntain 1988]; 0.9 mM for (R,R)-5-benzyl-3-(1-carboxy-2-phenylethyl)hydantoin [Buntain 1988]; 2.3 mM for (S)-5-benzyl-3-carboxymethylhydantoin [Buntain 1988]; 2.6 mM for N,N'-bis(carboxymethyl)urea [Buntain 1988]; 4.5 mM for 3-carboxymethylhydantoin [Buntain 1988]
KM in Faecalicatena orotica: 0.13 mM for Orotate [Friedmann 1958, Friedmann 1984]; 0.13 mM for 5-Fluoroorotate [Friedmann 1958, Friedmann 1984]; 0.11 mM for Orotate [Lieberman 1953]; 0.09 mM for L-dihydroorotate (pH 8, 25°C) [Argyrou 2000]; 0.13 mM for NAD+ (pH 8, 25°C) [Argyrou 2000]
kcat in Faecalicatena orotica: values not per enzyme molecule, but per mol of flavin [Friedmann 1958, Friedmann 1984, Friedmann 1960]; 3.97 s-1 for Orotate (formation of L-dihydroorotate, in absence of NAD+ or NADH, pH 8, 10 mM cysteine) [Argyrou 2000]; 22 s-1 for L-dihydroorotate (formation of orotate, in absence of NAD+ or NADH, pH 8, 10 mM cysteine) [Argyrou 2000]; 45 s-1 for L-dihydroorotate (in presence of NAD+) [Argyrou 2000]
Localisation in Faecalicatena orotica: cytosol [Argyrou 2000, Rowland 2000]
Subunits in Faecalicatena orotica: homotetramer (4 * 30000-31000, guanidine treatment) [Nelson 1968]; heterotetramer (alpha2,beta2, 2 * 32000 + 2 * 28000, SDS-PAGE) [Argyrou 2000]; heterotetramer [Rowland 2000]
Molecular weight in Faecalicatena orotica: 62000 Da [Friedmann 1960]; 112000-124000 Da [Nelson 1968]; 28000 Da (alpha2,beta2, 2 * 32000 + 2 * 28000, SDS-PAGE) [Argyrou 2000]; 32000 Da (alpha2,beta2, 2 * 32000 + 2 * 28000, SDS-PAGE) [Argyrou 2000]; 120000 Da (analytical gel filtration) [Argyrou 2000]
pH optimum in Faecalicatena orotica: 6.5 (pH of assay medium) [Lieberman 1953, Buntain 1988]; 6.5 (maximal activity) [Friedmann 1984, Friedmann 1960]
pH range in Faecalicatena orotica: 5.5-7.8 (pH 5.5: 13% of the activity at pH 6.5) [Lieberman 1953]; 5.5-7.8 (pH 7.8: 65% of the activity at pH 6.5) [Lieberman 1953]; 6.4-8.9 (below and above the turnover number decreases) [Argyrou 2000]
Temperature optimum in Faecalicatena orotica: 25 °C (assay at) [Buntain 1988, Argyrou 2000]; 20 °C (assay at) [Friedmann 1960]; 25-30 °C [Friedmann 1960]
pH stability in Faecalicatena orotica: 6.5 (more stable than at pH 7.0) [Lieberman 1953]; 7 (less stable than at pH 6.5) [Lieberman 1953]
Stability in Faecalicatena orotica: dithiothreitol stabilizes [Buntain 1988]
Storage in Faecalicatena orotica: -18°C, prepared enzyme, that is a yellow powder, several weeks, stable [Blattmann 1972]; above 20°C, 0.2 M phosphate buffer, fast loss of activity [Friedmann 1984]; 4°C, crystals, over a month, little or no loss of activity [Friedmann 1960]; -20°C, 0.27 M sodium phosphate, pH 6.3, over 6 months, less than 15% loss of activity [Argyrou 2000]
Purification in Faecalicatena orotica: about 90fold purification [Friedmann 1958]; partial purification [Lieberman 1953]
Application in Faecalicatena orotica: medicine (enzyme is a part of the pyrimidine biosynthesis pathway and plays a role as target for the chemotherapy of parasitic and neoplastic diseases) [Buntain 1988, Rowland 2000]; pharmacology (drug design based upon selective enzyme inhibition) [Buntain 1988, Rowland 2000]
Names used in Faecalicatena orotica: family IB dihydroorotate dehydrogenase [Argyrou 2000, Rowland 2000]

Protein in Lactococcus lactis: family IB enzyme, also contains family IA enzyme [Argyrou 2000]; milk-fermenting bacterium; family IB enzyme, also contains family IA enzyme [Rowland 2000]; pyrDA (A2RJT9) (pyrDA (A2RJT9): subspecies Lactococcus lactis cremoris, strain MG1363) [Andersen 1994]; studied in [Mohsen 2004, Combe 2006]
Reaction and mechanism in Lactococcus lactis: (S)-dihydroorotate + NAD+ = orotate + NADH + H+ (electron transfer mechanism) [Argyrou 2000, Rowland 2000]; (S)-dihydroorotate + NAD+ = orotate + NADH + H+ (detailed thermodynamic analysis, midpoint reduction potential of 2Fe-2S center -212 mV, midpoint reduction potential of FMN -298 mV) [Mohsen 2004]
Natural substrates and products in Lactococcus lactis: dihydroorotate + NAD+ <=> orotate + NADH + H+ (fourth step and sole redox reaction in the pyrimidine de novo biosynthetic pathway) [Argyrou 2000, Rowland 2000]
Substrates and products in Lactococcus lactis: (S)-dihydroorotate + NAD+ -> orotate + NADH + H+ (mechanism of dehydrogenation, mechanism of electron transfer: L-dihydroorotate transfers a pair of electrons to FMN via iron-sulfur cluster via FAD to NAD+) [Argyrou 2000]; (S)-dihydroorotate + NAD+ <=> orotate + NADH + H+ (mechanism of dehydrogenation, mechanism of electron transfer: L-dihydroorotate transfers a pair of electrons to FMN via iron-sulfur cluster via FAD to NAD+) [Argyrou 2000, Rowland 2000]; (S)-dihydroorotate + NAD+ -> orotate + NADH + H+ (NAD+ as ultimate electron acceptor) [Argyrou 2000]; (S)-dihydroorotate + NAD+ <=> orotate + NADH + H+ (NAD+ as ultimate electron acceptor) [Argyrou 2000, Rowland 2000]; (S)-dihydroorotate + NAD+ <=> orotate + NADH + H+ (at higher pH values reaction favours direction of dihydroorotate oxidation, whereas at lower pH values direction of orotate reduction is favoured) [Rowland 2000]; NAD+ binding domain in the beta subunit of enzyme, Cys-135 plays a catalytic role and Lys-48 is important for orienting the substrate in the active site and is able to interact with FMN [Rowland 2000]; (S)-dihydroorotate + 2,6-dichlorophenolindophenol -> orotate + reduced 2,6-dichlorophenolindophenol [Andersen 1994]; (S)-dihydroorotate + NAD+ -> orotate + NADH + H+ [Andersen 1994]; dihydroorotate + acceptor -> orotate + reduced acceptor (acceptor: NAD+ for pyrDa gene product, fumarate for pyrDb gene product) [Andersen 1994]; O2, fumarate, and NADP+ do not serve as electron acceptors [Andersen 1994]; dihydroorotate + NAD+ -> orotate + NADH + H+ [Mohsen 2004]; (S)-dihydroorotate + NAD+ <=> orotate + NADH + H+ [Combe 2006]
Cofactors in Lactococcus lactis: 4Fe-4S-center (iron-sulfur cluster resides on the beta subunit) [Argyrou 2000]; 4Fe-4S-center (cofactor content: 4 non-heme iron and 4 labile sulfur atoms per heterotetramer) [Argyrou 2000]; FAD (FAD is located on the beta subunit) [Argyrou 2000, Rowland 2000]; FAD (two molecules FAD per heterotetramer) [Argyrou 2000]; FMN (two molecules of FMN per heterotetramer) [Argyrou 2000]; FMN (FMN is located on the alpha subunit) [Argyrou 2000, Rowland 2000]; 4Fe-4S-center (two [2Fe-2S] clusters as cofactors, tightly bound to the beta subunit and located in the interface of the two dimers centered between the FMN and FAD group, Cys-226, Cys-231, Cys-234 and Cys-249 binds the iron-sulfur cluster) [Rowland 2000]; FAD (two tightly bound FAD per heterotetrameric enzyme, FAD is necessary for ability to use NAD+ as electron acceptor, detailed way of binding) [Rowland 2000]; FMN (two tightly bound FMN per heterotetrameric enzyme, detailed way of binding) [Rowland 2000]; NAD+ [Andersen 1994]; FAD [Mohsen 2004, Combe 2006]; FMN [Mohsen 2004]; iron-sulfur centre (2FE-2S cluster) [Mohsen 2004]; 4Fe-4S-center [Combe 2006]; FMN (key charge-stabilizing role for Lys-48 of subunit D during reduction of FMN by dihydroorotate or by electron transfer from the 2Fe-2S center) [Combe 2006]
KM in Lactococcus lactis: 0.0037 mM for NADH (wild-type enzyme) [Combe 2006]; 0.0144 mM for Orotate (mutant enzyme K48Q) [Combe 2006]; 0.0213 mM for Orotate (wild-type enzyme) [Combe 2006]; 0.044 mM for (S)-dihydroorotate (mutant enzyme K48R) [Combe 2006]; 0.062 mM for NAD+ (wild-type enzyme) [Combe 2006]; 0.09 mM for (S)-dihydroorotate (wild-type enzyme) [Combe 2006]; 0.131 mM for (S)-dihydroorotate (mutant enzyme K48Q) [Combe 2006]; 0.195 mM for (S)-dihydroorotate (mutant enzyme K48A) [Combe 2006]; 0.367 mM for (S)-dihydroorotate (mutant enzyme K48E) [Combe 2006]
kcat in Lactococcus lactis: 0.021 s-1 for NADH (mutant enzyme K48Q) [Combe 2006]; 0.021 s-1 for Orotate (mutant enzyme K48Q) [Combe 2006]; 0.11 s-1 for (S)-dihydroorotate (mutant enzyme K48Q) [Combe 2006]; 0.12 s-1 for (S)-dihydroorotate (mutant enzyme K48A) [Combe 2006]; 0.42 s-1 for (S)-dihydroorotate (mutant enzyme K48R) [Combe 2006]; 0.73 s-1 for (S)-dihydroorotate (mutant enzyme K48E) [Combe 2006]; 25.7 s-1 for NADH (wild-type enzyme) [Combe 2006]; 25.7 s-1 for Orotate (wild-type enzyme) [Combe 2006]; 49.3 s-1 for (S)-dihydroorotate (wild-type enzyme) [Combe 2006]
Specific activity in Lactococcus lactis: 0.015 µmol/min/mg (native wild type enzyme, using NAD+ as acceptor, at 30°C) [Andersen 1994]; 0.05 µmol/min/mg (recombinant wild type enzyme, using NAD+ as acceptor, at 37°C) [Andersen 1994]; 0.06 µmol/min/mg (native wild type enzyme, using 2,6-dichlorophenolindophenol as acceptor, at 30°C) [Andersen 1994]; 5.9 µmol/min/mg (recombinant wild type enzyme, using 2,6-dichlorophenolindophenol as acceptor, at 37°C) [Andersen 1994]
Localisation in Lactococcus lactis: cytosol [Argyrou 2000, Rowland 2000]
Variants in Lactococcus lactis: K48A (KM-value for dihydroorotate is 2.2fold higher than wild-type value, kcat is 411fold lower than wild-type value) [Combe 2006]; K48E (KM-value for dihydroorotate is 4.1fold higher than wild-type value, kcat is 67.5fold lower than wild-type value) [Combe 2006]; K48Q (KM-value for dihydroorotate is 1.5fold higher than wild-type value, kcat is 448fold lower than wild-type value) [Combe 2006]; K48R (KM-value for dihydroorotate is 2fold lower than wild-type value, kcat is 117fold lower than wild-type value) [Combe 2006]
Subunits in Lactococcus lactis: heterotetramer (alpha2,beta2, family IB enzyme) [Argyrou 2000]; heterotetramer (alpha subunit is named PyrDB, beta subunit is named PyrK) [Argyrou 2000, Rowland 2000]; heterotetramer (alpha2,beta2, alpha subunit with 331 amino acid residues, beta subunit with 262 amino acid residues, two closely interacting PyrDB-PyrK dimers) [Rowland 2000]
Molecular weight in Lactococcus lactis: 34120 Da (deduced from sequence of cDNA) [Andersen 1994]
Crystal structure in Lactococcus lactis: hanging-drop vapor diffusion [Rowland 2000]
Cloning in Lactococcus lactis: genes encoding the two alpha and beta polypeptides, expression in Escherichia coli [Argyrou 2000]; expressed in Escherichia coli strain MC1061 [Andersen 1994]; two different genes [Andersen 1994]
Application in Lactococcus lactis: medicine [Rowland 2000]; nutrition (applications in the dairy industry) [Rowland 2000]
Names used in Lactococcus lactis: family IB dihydroorotate dehydrogenase [Argyrou 2000, Rowland 2000]; DHOdehase A [Andersen 1994]

Protein in Bacillus subtilis: studied in [Argyrou 2000, Rowland 2000, Kahler 1999]
Reaction and mechanism in Bacillus subtilis: (S)-dihydroorotate + NAD+ = orotate + NADH + H+ (PyrDI contains the dihydroorotate-binding site, but PyrDII is required for full activity in vivo. Holoenzyme joins a NAD+-reductase activity) [Kahler 1999]
Natural substrates and products in Bacillus subtilis: (S)-dihydroorotate + acceptor -> orotate + reduced acceptor (fourth step in UMP-biosynthesis) [Kahler 1999]
Substrates and products in Bacillus subtilis: (S)-dihydroorotate + NAD+ -> orotate + NADH + H+ (NAD+ as ultimate electron acceptor) [Argyrou 2000, Rowland 2000]; (S)-dihydroorotate + acceptor -> orotate + reduced acceptor (different specific activities with potassium ferricyanide, O2, fumarate and NAD+ as electron acceptors for PyrDI and the holoenzyme) [Kahler 1999]; dihydroorotate + acceptor -> orotate + reduced acceptor (acceptor: NAD+) [Kahler 1999]; dihydroorotate + acceptor -> orotate + reduced acceptor (acceptor: menadione) [Kahler 1999]
Cofactors in Bacillus subtilis: 4Fe-4S-center (cofactor content: 4 non-heme iron and 4 labile sulfur atoms per heterotetramer) [Argyrou 2000]; FAD (two molecules FAD per heterotetramer) [Argyrou 2000]; FMN (two molecules of FMN per heterotetramer) [Argyrou 2000]; 4Fe-4S-center [Rowland 2000]; FAD [Rowland 2000]; FMN [Rowland 2000]; FAD (1 mol PyrDII binds 1 mol FAD and 1 mol [2Fe-2S]) [Kahler 1999]; FAD (1 mol/mol of subunit PyrDII) [Kahler 1999]; FMN (PyrDI is an FMN-containing iron-sulfur flavoprotein, 1 FMN molecule per PyrDI molecule) [Kahler 1999]; NAD+ (for holoenzyme) [Kahler 1999]
Inhibitors (-) in Bacillus subtilis: Orotate [Kahler 1999]
Ki in Bacillus subtilis: 0.0206 mM for Orotate (holoenzyme) [Kahler 1999]; 1 mM for Orotate (PyrDI) [Kahler 1999]
KM in Bacillus subtilis: 0.027 mM for S-dihydroorotate (holoenzyme with 2,6-dichlorophenolindophenol) [Kahler 1999]; 0.0317 mM for S-dihydroorotate (holoenzyme with menadione) [Kahler 1999]; 0.5-1 mM for S-dihydroorotate (PyrDI) [Kahler 1999]
Localisation in Bacillus subtilis: cytosol [Argyrou 2000, Rowland 2000]
Variants in Bacillus subtilis: C220A (pyrDII mutant, conserved, essential for activity) [Kahler 1999]; C225A (pyrDII mutant conserved, essential for activity) [Kahler 1999]; C228A (pyrDII mutant conserved, essential for activity) [Kahler 1999]; C230A (pyrDII mutant nonconserved) [Kahler 1999]; C243A (pyrDII mutant conserved, essential for activity) [Kahler 1999]
Subunits in Bacillus subtilis: heterotetramer (alpha2,beta2) [Argyrou 2000]; heterotetramer (alpha subunit is named PyrDB, beta subunit is named PyrK) [Argyrou 2000, Rowland 2000]; tetramer (heterotetramer 2 * 33094 and 2 * 28099 predicted from seqeuence, 2 * 38000 and 2 * 31000, SDS-PAGE) [Kahler 1999]; tetramer (2 * 33000 + 2 * 28000) [Kahler 1999]
Molecular weight in Bacillus subtilis: 28000 Da (2 * 33000 + 2 * 28000) [Kahler 1999]; 28099 Da (heterotetramer 2 * 33094 and 2 * 28099 predicted from seqeuence, 2 * 38000 and 2 * 31000, SDS-PAGE) [Kahler 1999]; 31000 Da (heterotetramer 2 * 33094 and 2 * 28099 predicted from seqeuence, 2 * 38000 and 2 * 31000, SDS-PAGE) [Kahler 1999]; 33000 Da (2 * 33000 + 2 * 28000) [Kahler 1999]; 33094 Da (heterotetramer 2 * 33094 and 2 * 28099 predicted from seqeuence, 2 * 38000 and 2 * 31000, SDS-PAGE) [Kahler 1999]; 38000 Da (heterotetramer 2 * 33094 and 2 * 28099 predicted from seqeuence, 2 * 38000 and 2 * 31000, SDS-PAGE) [Kahler 1999]; 85000 Da (native molecular mass of PyrDI) [Kahler 1999]; 114000 Da (gel filtration) [Kahler 1999]; 114000 Da (molecular mass of the holoenzyme, calculated mass 122400 Da) [Kahler 1999]
Storage in Bacillus subtilis: 4°C, holoenzyme, stable for many days [Kahler 1999]; on ice at room temperature, PyrDI, gradually loses activity over a period of hours [Kahler 1999]; room temperature, holoenzyme, stable for many hours [Kahler 1999]
Cloning in Bacillus subtilis: genes encoding the two alpha and beta polypeptides, expression in Escherichia coli [Argyrou 2000]; expression in Escherichia coliBL21 DE3, expression of pyrDI alone and coexpression with pyrDII [Kahler 1999]
Purification in Bacillus subtilis: anion-exchange, gel filtration [Kahler 1999]
Renaturation in Bacillus subtilis: activity can be recovered by mixing the purified subunits [Kahler 1999]; PyrDII-containing inclusion bodies are denatured and refolded through dialysis into buffer [Kahler 1999]

Protein in Enterococcus faecalis: studied in [Argyrou 2000, Marcinkeviciene 1999]; family IB enzyme, also contains family IA enzyme, milk fermenting bacterium [Rowland 2000]
Reaction and mechanism in Enterococcus faecalis: (S)-dihydroorotate + NAD+ = orotate + NADH + H+ (ping-pong steady-state kinetic mechanism) [Argyrou 2000]; (S)-dihydroorotate + NAD+ = orotate + NADH + H+ (ping-pong mechanism) [Marcinkeviciene 1999]
Natural substrates and products in Enterococcus faecalis: dihydroorotate + NAD+ <=> orotate + NADH + H+ (fourth step and sole redox reaction in the pyrimidine de novo biosynthetic pathway) [Argyrou 2000, Rowland 2000]
Substrates and products in Enterococcus faecalis: (S)-dihydroorotate + NAD+ -> orotate + NADH + H+ (NAD+ as ultimate electron acceptor) [Argyrou 2000, Rowland 2000]; (S)-dihydroorotate + NAD+ <=> orotate + NADH + H+ (acceptor: NAD+) [Marcinkeviciene 1999]; (S)-dihydroorotate + NAD+ <=> orotate + NADH + H+ (mechanism and pH-dependence of reaction) [Marcinkeviciene 1999]
Cofactors in Enterococcus faecalis: 4Fe-4S-center (cofactor content: 4 non-heme iron and 4 labile sulfur atoms per heterotetramer) [Argyrou 2000]; FAD (two molecules FAD per heterotetramer) [Argyrou 2000]; FMN (two molecules of FMN per heterotetramer) [Argyrou 2000]; 4Fe-4S-center [Rowland 2000]; FAD [Rowland 2000, Marcinkeviciene 1999]; FMN [Rowland 2000]
Localisation in Enterococcus faecalis: cytosol [Argyrou 2000, Rowland 2000]
Subunits in Enterococcus faecalis: tetramer (2 * 28000 + 2 * 33000) [Marcinkeviciene 1999]
Molecular weight in Enterococcus faecalis: 28000 Da (2 * 28000 + 2 * 33000) [Marcinkeviciene 1999]; 33000 Da (2 * 28000 + 2 * 33000) [Marcinkeviciene 1999]; 125000 Da (gel filtration) [Marcinkeviciene 1999]
Application in Enterococcus faecalis: nutrition (applications in the dairy industry) [Rowland 2000]

Protein in Bifidobacterium bifidum: pyrDb (B7X933) (subunit PyrDb; bifunctional orotate reductase and H2O2-forming NADH oxidase) [Kawasaki 2009]
Cofactors in Bifidobacterium bifidum: FAD [Kawasaki 2009]; FMN [Kawasaki 2009]
Inhibitors (-) in Bifidobacterium bifidum: Hg2+ (complete inhibition of both orotate reductase and NADH oxidase reaction) [Kawasaki 2009]; KCN (complete inhibition of orotate reductase reaction) [Kawasaki 2009]; p-chloromercuribenzoate (complete inhibition of both orotate reductase and NADH oxidase reaction) [Kawasaki 2009]; Quinacrine (19.2% inhibition of orotate reductase reaction) [Kawasaki 2009]
Subunits in Bifidobacterium bifidum: tetramer (2 * subunit PyrDb plus 2 * subunit PyrK) [Kawasaki 2009]
Molecular weight in Bifidobacterium bifidum: 130000 Da (gel filtration) [Kawasaki 2009]
pH optimum in Bifidobacterium bifidum: 6.5 (and 7.5, NADH oxidase reaction) [Kawasaki 2009]; 7.5 (and 6.5, NADH oxidase reaction and dihydrorotate oxidase reaction) [Kawasaki 2009]
pH range in Bifidobacterium bifidum: 6.5 (70% of maximal activity, dihydrorotate oxidase reaction) [Kawasaki 2009]
Names used in Bifidobacterium bifidum: b-type dihydroorotate dehydrogenase [Kawasaki 2009]

Protein in Mus musculus: Ehrlich ascites tumor cells [Kahler 1999]
Substrates and products in Mus musculus: dihydroorotate + acceptor -> orotate + reduced acceptor (activity measurement in permeabilized Ehrlich ascites tumor cells, acceptor: nitroblue tetrazolium) [Kahler 1999]

References:
[Friedmann 1958] Friedmann, H.C.; Vennesland, B. Purification and properties of diihydroorotic dehydrogenase (1958), J. Biol. Chem., 233, 1398-1406.
[Lieberman 1953] Lieberman, I.; Kornberg, A. Enzymic synthesis and breakdown of a pyrimidine, orotic acid. I. Dihydro-orotic dehydrogenase (1953), Biochim. Biophys. Acta, 12, 223-234.
[Blattmann 1972] Blattmann, P.; Retey, J. Stereospecificity of the dihydroorotate-dehydrogenase reaction (1972), Eur. J. Biochem., 30, 130-137.
[Friedmann 1984] Friedmann, H.C.; Krakow, G. Bestimmung mit Dihydroorotat-Dehydrogenase (1984), Methods Enzym. Anal. , 3rd Ed. (Bergmeyer, H. U. , ed. ), 2, 2010-2014.
[Buntain 1988] Buntain, I.G.; Suckling, C.J.; Wood, H.C.S. Latent Inhibitors. Part 4. Irreversible inhibition of dihydro-orotate dehydrogenase by hydantoins derived from amino acids (1988), J. Chem. Soc. Perkin Trans. I, 1988, 3175-3182.
[Friedmann 1960] Friedmann, H.C.; Vennesland, B. Crystalline dihydroorotic dehydrogenase (1960), J. Biol. Chem., 235, 1526-1530.
[Nelson 1968] Nelson, C.A.; Handler, P. Preparation of bovine xanthine oxidase and the subunit structures of some iron flavoproteins (1968), J. Biol. Chem., 243, 5368-5373.
[Argyrou 2000] Argyrou, A.; Washabaugh, M.W.; Pickart, C.M. Dihydroorotate dehydrogenase from Clostridium oroticum is a class 1B enzyme and utilizes a concerted mechanism of catalysis (2000), Biochemistry, 39, 10373-10384.
[Rowland 2000] Rowland, P.; Norager, S.; Jensen, K.F.; Larsen, S. Structure of dihydroorotate dehydrogenase B: electron transfer between two flavin groups bridged by an iron-sulphur cluster (2000), Structure, 8, 1227-1238.
[Andersen 1994] Andersen, P.S.; Jansen, P.J.G.; Hammer, K. Two different dihydroorotate dehydrogenases in Lactococcus lactis (1994), J. Bacteriol., 176, 3975-3982.
[Kahler 1999] Kahler, A.E.; Nielsen, F.S.; Switzer, R.L. Biochemical characterization of the heteromeric Bacillus subtilis dihydroorotate dehydrogenase and its isolated subunits (1999), Arch. Biochem. Biophys., 371, 191-201.
[Marcinkeviciene 1999] Marcinkeviciene, J.; Tinney, L.M.; Wang, K.H.; Rogers, M.J.; Copeland, R.A. Dihydroorotate dehydrogenase B of Enterococcus faecalis. Characterization and insights into chemical mechanism (1999), Biochemistry, 38, 13129-13137.
[Mohsen 2004] Mohsen, A.W.; Rigby, S.E.; Jensen, K.F.; Munro, A.W.; Scrutton, N.S. Thermodynamic basis of electron transfer in dihydroorotate dehydrogenase B from Lactococcus lactis: analysis by potentiometry, EPR spectroscopy, and ENDOR spectroscopy (2004), Biochemistry, 43, 6498-6510.
[Combe 2006] Combe, J.P.; Basran, J.; Hothi, P.; Leys, D.; Rigby, S.E.; Munro, A.W.; Scrutton, N.S. Lys-D48 is required for charge stabilization, rapid flavin reduction, and internal electron transfer in the catalytic cycle of dihydroorotate dehydrogenase B of Lactococcus lactis (2006), J. Biol. Chem., 281, 17977-17988.
[Kawasaki 2009] Kawasaki, S.; Satoh, T.; Todoroki, M.; Niimura, Y. b-Type dihydroorotate dehydrogenase is purified as a H2O2-forming NADH oxidase from Bifidobacterium bifidum (2009), Appl. Environ. Microbiol., 75, 629-636.